superpathway of serine and glycine biosynthesis

Organism: Saccharomyces cerevisiae S288C
Source: YeastPathways SGD 22.5

Identifier: PWY3O-261
Pathway class: Amino acid families; Glycine Biosynthesis; L-serine Biosynthesis
Sub-pathways: serine biosynthesis from glyoxylate; L-serine biosynthesis I; glycine biosynthesis IV; glycine biosynthesis III
Linked pathways: L-serine -> cysteine biosynthesis from homocysteine -> phospholipid biosynthesis -> glycine biosynthesis I; glyoxylate -> glyoxylate cycle; L-threonine -> superpathway of L-threonine biosynthesis; 3-phospho-D-glycerate -> glycolysis I (from glucose 6-phosphate)
References: PMID 12525494, 14745783, 9163906, 9398220

Summary:
There are several pathways for serine and glycine biosynthesis in S. cerevisiae. When glucose is used as the carbon source, glycine can be synthesized from threonine via threonine aldolase (Gly1p) in the threonine pathway, while serine can be synthesized from the glycolytic intermediate 3-phosphoglycerate in the phosphoglycerate pathway. Expression of the genes involved in the latter pathway decreases upon depletion of glucose. When ethanol or other non-fermentable substrates are used as the carbon source, S. cerevisiae can alternatively synthesize glycine from glyoxylate via alanine glyoxylate aminotransferase (Agx1p). Glycine and serine produced in these pathways can be interconverted to one another via the tetrahydrofolate-dependent serine hydroxymethyltransferases Shm1p and Shm2p. Between these, the cytoplasmic isoform Shm2p serves as the major source of glycine (via serine breakdown) in serine-rich conditions. The mitochondrial isoform Shm1p may also contribute to glycine synthesis, however it preferentially catalyzes serine synthesis from glycine under conditions of serine starvation.

References: [PMID 12525494][PMID 9163906][PMID 14745783][PMID 9398220]

Reaction steps:
[glycine biosynthesis IV]
1. L-threonine <=> acetaldehyde + glycine (EC 4.1.2.48, 4.1.2.5; THREONINE-ALDOLASE-RXN)
   enzyme: L-threonine aldolase, encoded by GLY1 (YEL046C); cofactors: pyridoxal 5'-phosphate; evidence: experimental, PMID 9151955
[glycine biosynthesis III]
2. glyoxylate + L-alanine <=> glycine + pyruvate (EC 2.6.1.44; ALANINE--GLYOXYLATE-AMINOTRANSFERASE-RXN)
   enzyme: alanine--glyoxylate aminotransferase, encoded by AGX1 (YFL030W); cofactors: pyridoxal 5'-phosphate; Km L-alanine 2100 µM, glyoxylate 700 µM; evidence: experimental, PMID 14745783, 3933486. Note: The activity is low when cells are grown on glucose as sole carbon source (10 nmol/min per mg of protein), but is very high when the cells are grown with ethanol or acetate as carbon source (930 and 430 nmol/min per mg protein, respectively).
[glycine biosynthesis I]
3. L-serine + a tetrahydrofolate <=> glycine + a 5,10-methylenetetrahydrofolate + H2O (EC 2.1.2.1; GLYOHMETRANS-RXN)
   enzyme: glycine hydroxymethyltransferase, encoded by SHM1 (YBR263W); evidence: experimental, PMID 8132653
   enzyme: serine hydroxymethyltransferase, encoded by SHM2 (YLR058C); evidence: experimental, PMID 8132653
[L-serine biosynthesis I]
4. 3-phospho-D-glycerate + NAD+ <=> H+ + 3-phosphooxypyruvate + NADH (EC 1.1.1.95; PGLYCDEHYDROG-RXN)
   enzyme: 3-phosphoglycerate dehydrogenase, encoded by SER33 (YIL074C), SER3 (YER081W)
5. 3-phosphooxypyruvate + L-glutamate <=> 2-oxoglutarate + 3-phospho-L-serine (EC 2.6.1.52; PSERTRANSAM-RXN)
   enzyme: phosphoserine transaminase, gene not recorded
6. 3-phospho-L-serine + H2O => L-serine + phosphate (EC 3.1.3.3; RXN0-5114)
   enzyme: phosphoserine phosphatase, encoded by SER2 (YGR208W)

Genes (8): GLY1, AGX1, SHM1, SHM2, SER33, SER3, SER2, SER1
